Text mining of the figure suggests these Homo sapiens genes: MAPK10, IL17A, IL1B, MAPK8, MAPK11, MAPK9, MAPK12, NFKB1, MAPK13, MAPK14, MAPK1, TNF, IL6, MAPK3

Caption: . The signaling pathway of IL-36 cytokines.
Paper: IL-36 cytokines in autoimmunity and inflammatory disease. Liping Ding, et al. Oncotarget. 2018 Jan 5;9(2):2895-2901. PMC5788690, F1
Pathway figure: IL-36 cytokines in autoimmunity and inflammatory disease
